Ozone (part 11 of 46)
Homo sapiens, Comparative Toxicogenomics Database, MeSH D010126

- [Air Pollutants results in increased abundance of [Acrolein co-treated with methacrylaldehyde co-treated with alpha-pinene co-treated with Ozone]] which results in decreased expression of and results in increased oxidation of DGLUCY mRNA (PMID 32699268)
- [Volatile Organic Compounds co-treated with Ozone] results in decreased expression of and results in increased oxidation of DGLUCY mRNA (PMID 32699268)
- [Acrolein co-treated with methacrylaldehyde co-treated with alpha-pinene co-treated with Ozone] results in increased oxidation of DHCR24 mRNA (PMID 32699268)
- [Air Pollutants results in increased abundance of [Acrolein co-treated with methacrylaldehyde co-treated with alpha-pinene co-treated with Ozone]] which results in increased oxidation of DHCR24 mRNA (PMID 32699268)
- [Volatile Organic Compounds co-treated with Ozone] results in increased oxidation of DHCR24 mRNA (PMID 32699268)
- [Air Pollutants results in increased abundance of Ozone] which affects the expression of DHDDS mRNA (PMID 35430440)
- [Acrolein co-treated with methacrylaldehyde co-treated with alpha-pinene co-treated with Ozone] results in increased expression of DHPS mRNA (PMID 32699268)
- [Air Pollutants results in increased abundance of [Acrolein co-treated with methacrylaldehyde co-treated with alpha-pinene co-treated with Ozone]] which results in increased expression of DHPS mRNA (PMID 32699268)
- [Volatile Organic Compounds co-treated with Ozone] results in increased expression of DHPS mRNA (PMID 32699268)
- [Air Pollutants results in increased abundance of Ozone] which affects the expression of DHRSX mRNA (PMID 35430440)
- [Air Pollutants results in increased abundance of Ozone] which affects the expression of DHX16 mRNA (PMID 35430440)
- [Acrolein co-treated with methacrylaldehyde co-treated with alpha-pinene co-treated with Ozone] results in increased oxidation of DHX30 mRNA (PMID 32699268)
- [Acrolein co-treated with methacrylaldehyde co-treated with Ozone] results in decreased expression of DHX30 mRNA (PMID 32845096)
- [Air Pollutants results in increased abundance of [Acrolein co-treated with methacrylaldehyde co-treated with alpha-pinene co-treated with Ozone]] which results in increased oxidation of DHX30 mRNA (PMID 32699268)
- [Volatile Organic Compounds co-treated with Ozone] results in increased oxidation of DHX30 mRNA (PMID 32699268)
- [Air Pollutants results in increased abundance of Ozone] which affects the expression of DHX34 mRNA (PMID 35430440)
- [Acrolein co-treated with methacrylaldehyde co-treated with Ozone] results in increased oxidation of DHX37 mRNA (PMID 32845096)
- [Air Pollutants results in increased abundance of Ozone] which affects the expression of DHX40 mRNA (PMID 35430440)
- [Air Pollutants results in increased abundance of Ozone] which affects the expression of DHX57 mRNA (PMID 35430440)
- [Acrolein co-treated with methacrylaldehyde co-treated with alpha-pinene co-treated with Ozone] results in increased oxidation of DHX9 mRNA (PMID 32699268)
- [Air Pollutants results in increased abundance of [Acrolein co-treated with methacrylaldehyde co-treated with alpha-pinene co-treated with Ozone]] which results in increased oxidation of DHX9 mRNA (PMID 32699268)
- [Air Pollutants results in increased abundance of Ozone] which affects the expression of DHX9 mRNA (PMID 35430440)
- [Volatile Organic Compounds co-treated with Ozone] results in increased oxidation of DHX9 mRNA (PMID 32699268)
- [Air Pollutants results in increased abundance of Ozone] which affects the expression of DIMT1 mRNA (PMID 35430440)
- [Air Pollutants results in increased abundance of Ozone] which affects the expression of DIP2B mRNA (PMID 35430440)
- [Acrolein co-treated with methacrylaldehyde co-treated with alpha-pinene co-treated with Ozone] results in increased expression of DIS3L2 mRNA (PMID 32699268)
- [Air Pollutants results in increased abundance of [Acrolein co-treated with methacrylaldehyde co-treated with alpha-pinene co-treated with Ozone]] which results in increased expression of DIS3L2 mRNA (PMID 32699268)
- [Volatile Organic Compounds co-treated with Ozone] results in increased expression of DIS3L2 mRNA (PMID 32699268)
- [Acrolein co-treated with methacrylaldehyde co-treated with alpha-pinene co-treated with Ozone] results in increased oxidation of DKK3 mRNA (PMID 32699268)
- [Air Pollutants results in increased abundance of [Acrolein co-treated with methacrylaldehyde co-treated with alpha-pinene co-treated with Ozone]] which results in increased oxidation of DKK3 mRNA (PMID 32699268)
- [Volatile Organic Compounds co-treated with Ozone] results in increased oxidation of DKK3 mRNA (PMID 32699268)
- [Acrolein co-treated with methacrylaldehyde co-treated with alpha-pinene co-treated with Ozone] results in increased oxidation of DLC1 mRNA (PMID 32699268)
- [Air Pollutants results in increased abundance of [Acrolein co-treated with methacrylaldehyde co-treated with alpha-pinene co-treated with Ozone]] which results in increased oxidation of DLC1 mRNA (PMID 32699268)
- [Volatile Organic Compounds co-treated with Ozone] results in increased oxidation of DLC1 mRNA (PMID 32699268)
- [Acrolein co-treated with methacrylaldehyde co-treated with alpha-pinene co-treated with Ozone] results in increased expression of DLD mRNA (PMID 32699268)
- [Acrolein co-treated with methacrylaldehyde co-treated with Ozone] results in increased expression of DLD mRNA (PMID 32845096)
- [Air Pollutants results in increased abundance of [Acrolein co-treated with methacrylaldehyde co-treated with alpha-pinene co-treated with Ozone]] which results in increased expression of DLD mRNA (PMID 32699268)
- [Volatile Organic Compounds co-treated with Ozone] results in increased expression of DLD mRNA (PMID 32699268)
- [[Ozone results in increased oxidation of dimethylselenide] which results in increased expression of DLGAP1-AS2 mRNA] which results in increased expression of DLGAP1 mRNA (PMID 33656867)
- [Ozone results in increased oxidation of dimethylselenide] which results in increased expression of DLGAP1-AS2 mRNA (PMID 33656867)
- [Acrolein co-treated with methacrylaldehyde co-treated with alpha-pinene co-treated with Ozone] results in decreased expression of DMBT1 mRNA (PMID 32699268)
- [Air Pollutants results in increased abundance of [Acrolein co-treated with methacrylaldehyde co-treated with alpha-pinene co-treated with Ozone]] which results in decreased expression of DMBT1 mRNA (PMID 32699268)
- [Volatile Organic Compounds co-treated with Ozone] results in decreased expression of DMBT1 mRNA (PMID 32699268)
- [Acrolein co-treated with methacrylaldehyde co-treated with alpha-pinene co-treated with Ozone] results in increased oxidation of DMRTA2 mRNA (PMID 32699268)
- [Air Pollutants results in increased abundance of [Acrolein co-treated with methacrylaldehyde co-treated with alpha-pinene co-treated with Ozone]] which results in increased oxidation of DMRTA2 mRNA (PMID 32699268)
- [Volatile Organic Compounds co-treated with Ozone] results in increased oxidation of DMRTA2 mRNA (PMID 32699268)
- [Acrolein co-treated with methacrylaldehyde co-treated with alpha-pinene co-treated with Ozone] results in increased oxidation of DNAJA3 mRNA (PMID 32699268)
- [Air Pollutants results in increased abundance of [Acrolein co-treated with methacrylaldehyde co-treated with alpha-pinene co-treated with Ozone]] which results in increased oxidation of DNAJA3 mRNA (PMID 32699268)
- [Volatile Organic Compounds co-treated with Ozone] results in increased oxidation of DNAJA3 mRNA (PMID 32699268)
- [Acrolein co-treated with methacrylaldehyde co-treated with alpha-pinene co-treated with Ozone] results in increased oxidation of DNAJB1 mRNA (PMID 32699268)
- [Air Pollutants results in increased abundance of [Acrolein co-treated with methacrylaldehyde co-treated with alpha-pinene co-treated with Ozone]] which results in increased oxidation of DNAJB1 mRNA (PMID 32699268)
- [Air Pollutants results in increased abundance of Ozone] which affects the expression of DNAJB1 mRNA (PMID 35430440)
- [Volatile Organic Compounds co-treated with Ozone] results in increased oxidation of DNAJB1 mRNA (PMID 32699268)
- [Air Pollutants results in increased abundance of Ozone] which affects the expression of DNAJB2 mRNA (PMID 35430440)
- [Acrolein co-treated with methacrylaldehyde co-treated with alpha-pinene co-treated with Ozone] results in increased oxidation of DNAJB4 mRNA (PMID 32699268)
- [Air Pollutants results in increased abundance of [Acrolein co-treated with methacrylaldehyde co-treated with alpha-pinene co-treated with Ozone]] which results in increased oxidation of DNAJB4 mRNA (PMID 32699268)
- [Volatile Organic Compounds co-treated with Ozone] results in increased oxidation of DNAJB4 mRNA (PMID 32699268)
- [Acrolein co-treated with methacrylaldehyde co-treated with alpha-pinene co-treated with Ozone] results in increased oxidation of DNAJB6 mRNA (PMID 32699268)
- [Air Pollutants results in increased abundance of [Acrolein co-treated with methacrylaldehyde co-treated with alpha-pinene co-treated with Ozone]] which results in increased oxidation of DNAJB6 mRNA (PMID 32699268)
- [Volatile Organic Compounds co-treated with Ozone] results in increased oxidation of DNAJB6 mRNA (PMID 32699268)
- [Acrolein co-treated with methacrylaldehyde co-treated with alpha-pinene co-treated with Ozone] results in increased oxidation of DNAJC13 mRNA (PMID 32699268)
- [Air Pollutants results in increased abundance of [Acrolein co-treated with methacrylaldehyde co-treated with alpha-pinene co-treated with Ozone]] which results in increased oxidation of DNAJC13 mRNA (PMID 32699268)
- [Volatile Organic Compounds co-treated with Ozone] results in increased oxidation of DNAJC13 mRNA (PMID 32699268)
- [Air Pollutants results in increased abundance of Ozone] which affects the expression of DNAJC19 mRNA (PMID 35430440)
- [Air Pollutants results in increased abundance of Ozone] which affects the expression of DNAJC25-GNG10 mRNA (PMID 35430440)
- [Acrolein co-treated with methacrylaldehyde co-treated with Ozone] results in increased expression of DNAJC3 mRNA (PMID 32845096)
- [Air Pollutants results in increased abundance of Ozone] which affects the expression of DNAJC5 mRNA (PMID 35430440)
- [Air Pollutants results in increased abundance of Ozone] which affects the expression of DNAJC7 mRNA (PMID 35430440)
- [Air Pollutants results in increased abundance of Ozone] which affects the expression of DNAJC8 mRNA (PMID 35430440)
- [Acrolein co-treated with methacrylaldehyde co-treated with alpha-pinene co-treated with Ozone] results in increased oxidation of DNAJC9-AS1 mRNA (PMID 32699268)
- [Air Pollutants results in increased abundance of [Acrolein co-treated with methacrylaldehyde co-treated with alpha-pinene co-treated with Ozone]] which results in increased oxidation of DNAJC9-AS1 mRNA (PMID 32699268)
- [Volatile Organic Compounds co-treated with Ozone] results in increased oxidation of DNAJC9-AS1 mRNA (PMID 32699268)
- [Acrolein co-treated with methacrylaldehyde co-treated with alpha-pinene co-treated with Ozone] results in decreased expression of DNM1L mRNA (PMID 32699268)
- [Air Pollutants results in increased abundance of [Acrolein co-treated with methacrylaldehyde co-treated with alpha-pinene co-treated with Ozone]] which results in decreased expression of DNM1L mRNA (PMID 32699268)
- [Volatile Organic Compounds co-treated with Ozone] results in decreased expression of DNM1L mRNA (PMID 32699268)
- [Ozone results in increased oxidation of dimethylselenide] which results in increased expression of DNM1P35 mRNA (PMID 33656867)
- [Acrolein co-treated with methacrylaldehyde co-treated with alpha-pinene co-treated with Ozone] results in decreased expression of and results in increased oxidation of DNM2 mRNA (PMID 32699268)
- [Air Pollutants results in increased abundance of [Acrolein co-treated with methacrylaldehyde co-treated with alpha-pinene co-treated with Ozone]] which results in decreased expression of and results in increased oxidation of DNM2 mRNA (PMID 32699268)
- [Volatile Organic Compounds co-treated with Ozone] results in decreased expression of and results in increased oxidation of DNM2 mRNA (PMID 32699268)
- [Acrolein co-treated with methacrylaldehyde co-treated with Ozone] results in decreased expression of and results in increased oxidation of DNMT1 mRNA (PMID 32845096)
- DNMT1 gene polymorphism affects the susceptibility to Ozone (PMID 27219456)
- [Air Pollutants results in increased abundance of Ozone] which affects the expression of DNMT3A mRNA (PMID 35430440)
- DNMT3B gene polymorphism affects the susceptibility to Ozone (PMID 27219456)
- [[Ozone results in increased oxidation of dimethylselenide] which results in increased expression of DNMT3L-AS1 mRNA] which results in increased expression of DNMT3L mRNA (PMID 33656867)
- [Ozone results in increased oxidation of dimethylselenide] which results in increased expression of DNMT3L-AS1 mRNA (PMID 33656867)
- [[Ozone results in increased oxidation of dimethylselenide] which results in increased expression of DNMT3L-AS1 mRNA] which results in increased expression of ICOSLG mRNA (PMID 33656867)
- [Acrolein co-treated with methacrylaldehyde co-treated with alpha-pinene co-treated with Ozone] results in decreased expression of and results in increased oxidation of DNPEP mRNA (PMID 32699268)
- [Acrolein co-treated with methacrylaldehyde co-treated with Ozone] results in decreased expression of DNPEP mRNA (PMID 32845096)
- [Air Pollutants results in increased abundance of [Acrolein co-treated with methacrylaldehyde co-treated with alpha-pinene co-treated with Ozone]] which results in decreased expression of and results in increased oxidation of DNPEP mRNA (PMID 32699268)
- [Volatile Organic Compounds co-treated with Ozone] results in decreased expression of and results in increased oxidation of DNPEP mRNA (PMID 32699268)
- [Acrolein co-treated with methacrylaldehyde co-treated with alpha-pinene co-treated with Ozone] results in increased oxidation of DOCK4 mRNA (PMID 32699268)
- [Air Pollutants results in increased abundance of [Acrolein co-treated with methacrylaldehyde co-treated with alpha-pinene co-treated with Ozone]] which results in increased oxidation of DOCK4 mRNA (PMID 32699268)
- [Volatile Organic Compounds co-treated with Ozone] results in increased oxidation of DOCK4 mRNA (PMID 32699268)
- [Air Pollutants results in increased abundance of Ozone] which affects the expression of DOCK5 mRNA (PMID 35430440)
- [Acrolein co-treated with methacrylaldehyde co-treated with alpha-pinene co-treated with Ozone] results in increased oxidation of DOCK9 mRNA (PMID 32699268)
- [Air Pollutants results in increased abundance of [Acrolein co-treated with methacrylaldehyde co-treated with alpha-pinene co-treated with Ozone]] which results in increased oxidation of DOCK9 mRNA (PMID 32699268)
- [Volatile Organic Compounds co-treated with Ozone] results in increased oxidation of DOCK9 mRNA (PMID 32699268)
- [Air Pollutants results in increased abundance of Ozone] which affects the expression of DOK3 mRNA (PMID 35430440)
- [Acrolein co-treated with methacrylaldehyde co-treated with Ozone] results in increased oxidation of DONSON mRNA (PMID 32845096)
- [Acrolein co-treated with methacrylaldehyde co-treated with alpha-pinene co-treated with Ozone] results in decreased expression of DOP1A mRNA (PMID 32699268)
- [Air Pollutants results in increased abundance of [Acrolein co-treated with methacrylaldehyde co-treated with alpha-pinene co-treated with Ozone]] which results in decreased expression of DOP1A mRNA (PMID 32699268)
- [Volatile Organic Compounds co-treated with Ozone] results in decreased expression of DOP1A mRNA (PMID 32699268)
- [Air Pollutants results in increased abundance of Ozone] which affects the expression of DOT1L mRNA (PMID 35430440)
- [Air Pollutants results in increased abundance of Ozone] which affects the expression of DPEP2 mRNA (PMID 35430440)
- [Air Pollutants results in increased abundance of Ozone] which affects the expression of DPEP3 mRNA (PMID 35430440)
- [Acrolein co-treated with methacrylaldehyde co-treated with alpha-pinene co-treated with Ozone] results in increased expression of DPF2 mRNA (PMID 32699268)
- [Air Pollutants results in increased abundance of [Acrolein co-treated with methacrylaldehyde co-treated with alpha-pinene co-treated with Ozone]] which results in increased expression of DPF2 mRNA (PMID 32699268)
- [Volatile Organic Compounds co-treated with Ozone] results in increased expression of DPF2 mRNA (PMID 32699268)
- [Acrolein co-treated with methacrylaldehyde co-treated with alpha-pinene co-treated with Ozone] results in increased oxidation of DPH2 mRNA (PMID 32699268)
- [Air Pollutants results in increased abundance of [Acrolein co-treated with methacrylaldehyde co-treated with alpha-pinene co-treated with Ozone]] which results in increased oxidation of DPH2 mRNA (PMID 32699268)
- [Volatile Organic Compounds co-treated with Ozone] results in increased oxidation of DPH2 mRNA (PMID 32699268)
- [Air Pollutants results in increased abundance of Ozone] which affects the expression of DPH5 mRNA (PMID 35430440)
- [Air Pollutants results in increased abundance of Ozone] which affects the expression of DPH6 mRNA (PMID 35430440)
- [Air Pollutants results in increased abundance of Ozone] which affects the expression of DPP7 mRNA (PMID 35430440)
- [Acrolein co-treated with methacrylaldehyde co-treated with alpha-pinene co-treated with Ozone] results in decreased expression of DPP8 mRNA (PMID 32699268)
- [Air Pollutants results in increased abundance of [Acrolein co-treated with methacrylaldehyde co-treated with alpha-pinene co-treated with Ozone]] which results in decreased expression of DPP8 mRNA (PMID 32699268)
- [Volatile Organic Compounds co-treated with Ozone] results in decreased expression of DPP8 mRNA (PMID 32699268)
- [Acrolein co-treated with methacrylaldehyde co-treated with alpha-pinene co-treated with Ozone] results in increased expression of DPP9 mRNA (PMID 32699268)
- [Air Pollutants results in increased abundance of [Acrolein co-treated with methacrylaldehyde co-treated with alpha-pinene co-treated with Ozone]] which results in increased expression of DPP9 mRNA (PMID 32699268)
- [Volatile Organic Compounds co-treated with Ozone] results in increased expression of DPP9 mRNA (PMID 32699268)
- [Air Pollutants results in increased abundance of Ozone] which affects the expression of DR1 mRNA (PMID 35430440)
- [Air Pollutants results in increased abundance of Ozone] which affects the expression of DRAXIN mRNA (PMID 35430440)
- [Acrolein co-treated with methacrylaldehyde co-treated with alpha-pinene co-treated with Ozone] results in decreased expression of DRC11 mRNA (PMID 32699268)
- [Acrolein co-treated with methacrylaldehyde co-treated with Ozone] results in decreased expression of DRC11 mRNA (PMID 32845096)
- [Air Pollutants results in increased abundance of [Acrolein co-treated with methacrylaldehyde co-treated with alpha-pinene co-treated with Ozone]] which results in decreased expression of DRC11 mRNA (PMID 32699268)
- [Volatile Organic Compounds co-treated with Ozone] results in decreased expression of DRC11 mRNA (PMID 32699268)
- [Air Pollutants results in increased abundance of Ozone] which affects the expression of DRC9 mRNA (PMID 35430440)
- [Air Pollutants results in increased abundance of Ozone] which affects the expression of DRG1 mRNA (PMID 35430440)
- [Acrolein co-treated with methacrylaldehyde co-treated with alpha-pinene co-treated with Ozone] results in increased oxidation of DROSHA mRNA (PMID 32699268)
- [Acrolein co-treated with methacrylaldehyde co-treated with Ozone] results in increased oxidation of DROSHA mRNA (PMID 32845096)
- [Air Pollutants results in increased abundance of [Acrolein co-treated with methacrylaldehyde co-treated with alpha-pinene co-treated with Ozone]] which results in increased oxidation of DROSHA mRNA (PMID 32699268)
- [Volatile Organic Compounds co-treated with Ozone] results in increased oxidation of DROSHA mRNA (PMID 32699268)
- [Acrolein co-treated with methacrylaldehyde co-treated with alpha-pinene co-treated with Ozone] affects the expression of DSN1 mRNA (PMID 32699268)
- [Air Pollutants results in increased abundance of [Acrolein co-treated with methacrylaldehyde co-treated with alpha-pinene co-treated with Ozone]] which affects the expression of DSN1 mRNA (PMID 32699268)
- [Volatile Organic Compounds co-treated with Ozone] affects the expression of DSN1 mRNA (PMID 32699268)
- [Acrolein co-treated with methacrylaldehyde co-treated with alpha-pinene co-treated with Ozone] results in decreased expression of DST mRNA (PMID 32699268)
- [Acrolein co-treated with methacrylaldehyde co-treated with Ozone] results in decreased expression of DST mRNA (PMID 32845096)
- [Air Pollutants results in increased abundance of [Acrolein co-treated with methacrylaldehyde co-treated with alpha-pinene co-treated with Ozone]] which results in decreased expression of DST mRNA (PMID 32699268)
- [Volatile Organic Compounds co-treated with Ozone] results in decreased expression of DST mRNA (PMID 32699268)
- [Acrolein co-treated with methacrylaldehyde co-treated with alpha-pinene co-treated with Ozone] results in increased oxidation of DTNB mRNA (PMID 32699268)
- [Air Pollutants results in increased abundance of [Acrolein co-treated with methacrylaldehyde co-treated with alpha-pinene co-treated with Ozone]] which results in increased oxidation of DTNB mRNA (PMID 32699268)
- [Volatile Organic Compounds co-treated with Ozone] results in increased oxidation of DTNB mRNA (PMID 32699268)
- [Acrolein co-treated with methacrylaldehyde co-treated with alpha-pinene co-treated with Ozone] results in decreased expression of DTWD1 mRNA (PMID 32699268)
- [Air Pollutants results in increased abundance of [Acrolein co-treated with methacrylaldehyde co-treated with alpha-pinene co-treated with Ozone]] which results in decreased expression of DTWD1 mRNA (PMID 32699268)
- [Volatile Organic Compounds co-treated with Ozone] results in decreased expression of DTWD1 mRNA (PMID 32699268)
- [Air Pollutants results in increased abundance of Ozone] which affects the expression of DTX2 mRNA (PMID 35430440)
- [Acrolein co-treated with methacrylaldehyde co-treated with Ozone] results in decreased expression of DTX3 mRNA (PMID 32845096)
- [Acrolein co-treated with methacrylaldehyde co-treated with alpha-pinene co-treated with Ozone] results in increased oxidation of DUS2 mRNA (PMID 32699268)
- [Air Pollutants results in increased abundance of [Acrolein co-treated with methacrylaldehyde co-treated with alpha-pinene co-treated with Ozone]] which results in increased oxidation of DUS2 mRNA (PMID 32699268)
- [Volatile Organic Compounds co-treated with Ozone] results in increased oxidation of DUS2 mRNA (PMID 32699268)
- [Acrolein co-treated with methacrylaldehyde co-treated with alpha-pinene co-treated with Ozone] results in decreased expression of DUS4L mRNA (PMID 32699268)
- [Air Pollutants results in increased abundance of [Acrolein co-treated with methacrylaldehyde co-treated with alpha-pinene co-treated with Ozone]] which results in decreased expression of DUS4L mRNA (PMID 32699268)
- [Volatile Organic Compounds co-treated with Ozone] results in decreased expression of DUS4L mRNA (PMID 32699268)
- [Air Pollutants results in increased abundance of Ozone] which affects the expression of DUSP1 mRNA (PMID 35430440)
- [Air Pollutants results in increased abundance of Ozone] which affects the expression of DUSP11 mRNA (PMID 35430440)
- [Acrolein co-treated with methacrylaldehyde co-treated with alpha-pinene co-treated with Ozone] results in decreased expression of DUSP2 mRNA (PMID 32699268)
- [Air Pollutants results in increased abundance of [Acrolein co-treated with methacrylaldehyde co-treated with alpha-pinene co-treated with Ozone]] which results in decreased expression of DUSP2 mRNA (PMID 32699268)
- [Volatile Organic Compounds co-treated with Ozone] results in decreased expression of DUSP2 mRNA (PMID 32699268)
- [Aripiprazole co-treated with Ozone] results in increased expression of DUSP4 mRNA (PMID 31476115)
- [Aripiprazole co-treated with Ozone] results in increased expression of DUSP6 mRNA (PMID 31476115)
- [Acrolein co-treated with methacrylaldehyde co-treated with alpha-pinene co-treated with Ozone] results in decreased expression of DUSP7 mRNA (PMID 32699268)
- [Air Pollutants results in increased abundance of [Acrolein co-treated with methacrylaldehyde co-treated with alpha-pinene co-treated with Ozone]] which results in decreased expression of DUSP7 mRNA (PMID 32699268)
- [Volatile Organic Compounds co-treated with Ozone] results in decreased expression of DUSP7 mRNA (PMID 32699268)
- [Acrolein co-treated with methacrylaldehyde co-treated with alpha-pinene co-treated with Ozone] results in increased oxidation of DVL2 mRNA (PMID 32699268)
- [Air Pollutants results in increased abundance of [Acrolein co-treated with methacrylaldehyde co-treated with alpha-pinene co-treated with Ozone]] which results in increased oxidation of DVL2 mRNA (PMID 32699268)
- [Volatile Organic Compounds co-treated with Ozone] results in increased oxidation of DVL2 mRNA (PMID 32699268)
- [Air Pollutants results in increased abundance of Ozone] which affects the expression of DVL3 mRNA (PMID 35430440)
- [Air Pollutants results in increased abundance of Ozone] which affects the expression of DXO mRNA (PMID 35430440)
- [Air Pollutants results in increased abundance of Ozone] which affects the expression of DYM mRNA (PMID 35430440)
- [Acrolein co-treated with methacrylaldehyde co-treated with alpha-pinene co-treated with Ozone] affects the expression of and affects the oxidation of DYNC1H1 mRNA (PMID 32699268)
- [Air Pollutants results in increased abundance of [Acrolein co-treated with methacrylaldehyde co-treated with alpha-pinene co-treated with Ozone]] which affects the expression of and affects the oxidation of DYNC1H1 mRNA (PMID 32699268)
- [Volatile Organic Compounds co-treated with Ozone] affects the expression of and affects the oxidation of DYNC1H1 mRNA (PMID 32699268)
- [Acrolein co-treated with methacrylaldehyde co-treated with alpha-pinene co-treated with Ozone] results in increased oxidation of DYNC1I2 mRNA (PMID 32699268)
- [Air Pollutants results in increased abundance of [Acrolein co-treated with methacrylaldehyde co-treated with alpha-pinene co-treated with Ozone]] which results in increased oxidation of DYNC1I2 mRNA (PMID 32699268)
- [Volatile Organic Compounds co-treated with Ozone] results in increased oxidation of DYNC1I2 mRNA (PMID 32699268)
- [Acrolein co-treated with methacrylaldehyde co-treated with alpha-pinene co-treated with Ozone] results in increased oxidation of DYNC1LI1 mRNA (PMID 32699268)
- [Air Pollutants results in increased abundance of [Acrolein co-treated with methacrylaldehyde co-treated with alpha-pinene co-treated with Ozone]] which results in increased oxidation of DYNC1LI1 mRNA (PMID 32699268)
- [Volatile Organic Compounds co-treated with Ozone] results in increased oxidation of DYNC1LI1 mRNA (PMID 32699268)
- [Acrolein co-treated with methacrylaldehyde co-treated with alpha-pinene co-treated with Ozone] results in increased oxidation of DYNC1LI2 mRNA (PMID 32699268)
- [Air Pollutants results in increased abundance of [Acrolein co-treated with methacrylaldehyde co-treated with alpha-pinene co-treated with Ozone]] which results in increased oxidation of DYNC1LI2 mRNA (PMID 32699268)
- [Volatile Organic Compounds co-treated with Ozone] results in increased oxidation of DYNC1LI2 mRNA (PMID 32699268)
- [Acrolein co-treated with methacrylaldehyde co-treated with Ozone] results in increased expression of DYNC2H1 mRNA (PMID 32845096)
- [Air Pollutants results in increased abundance of Ozone] which affects the expression of DYRK1A mRNA (PMID 35430440)
- [Air Pollutants results in increased abundance of Ozone] which affects the expression of DYRK3 mRNA (PMID 35430440)
- [Air Pollutants results in increased abundance of Ozone] which affects the expression of DYSF mRNA (PMID 35430440)
- [Oxygen co-treated with Ozone co-treated with Cannabidiol] results in decreased expression of E2F1 mRNA (PMID 32992648)
- [Oxygen co-treated with Ozone] results in decreased expression of E2F1 mRNA (PMID 32992648)
- [Acrolein co-treated with methacrylaldehyde co-treated with alpha-pinene co-treated with Ozone] results in increased oxidation of E2F3 mRNA (PMID 32699268)
- [Air Pollutants results in increased abundance of [Acrolein co-treated with methacrylaldehyde co-treated with alpha-pinene co-treated with Ozone]] which results in increased oxidation of E2F3 mRNA (PMID 32699268)
- [Volatile Organic Compounds co-treated with Ozone] results in increased oxidation of E2F3 mRNA (PMID 32699268)
- [Acrolein co-treated with methacrylaldehyde co-treated with alpha-pinene co-treated with Ozone] results in increased oxidation of E2F6 mRNA (PMID 32699268)
- [Air Pollutants results in increased abundance of [Acrolein co-treated with methacrylaldehyde co-treated with alpha-pinene co-treated with Ozone]] which results in increased oxidation of E2F6 mRNA (PMID 32699268)
- [Volatile Organic Compounds co-treated with Ozone] results in increased oxidation of E2F6 mRNA (PMID 32699268)
- [Acrolein co-treated with methacrylaldehyde co-treated with alpha-pinene co-treated with Ozone] results in increased oxidation of E2F7 mRNA (PMID 32699268)
- [Air Pollutants results in increased abundance of [Acrolein co-treated with methacrylaldehyde co-treated with alpha-pinene co-treated with Ozone]] which results in increased oxidation of E2F7 mRNA (PMID 32699268)
